Metipranolol
KEGG compound C07915

Properties:
* Formula: C17H27NO4
* Exact mass: 309.194
* Mol weight: 309.4006

Comment:
* Same as: D02374

Cross-references:
* CAS: 22664-55-7
* PubChem: 10117
* ChEBI: 6897
* NIKKAJI: J11.486C
